Glycolysis in Thermomicrobium roseum (strain ATCC 27502 / DSM 5159 / P-2)

Class: Carbohydrate degradation

Sub-pathway: pyruvate from D-glyceraldehyde 3-phosphate
Step 2 of 5: Phosphoglycerate kinase, gene pgk (trd_0779), UniProt B9KZ66, EC 2.7.2.3
  (2R)-3-phosphoglycerate + ATP = (2R)-3-phospho-glyceroyl phosphate + ADP [RHEA:14801]
  Location: Cytoplasm
  Evidence for the pathway: by sequence model
Step 3 of 5: 2,3-bisphosphoglycerate-independent phosphoglycerate mutase, gene gpmI (trd_0643), UniProt B9KYT9, EC 5.4.2.12
  (2R)-2-phosphoglycerate = (2R)-3-phosphoglycerate [RHEA:15901]
  Cofactors: Mn(2+)
  Function: Catalyzes the interconversion of 2-phosphoglycerate and 3-phosphoglycerate.
  Evidence for the pathway: by sequence model
